A KEGG ortholog group

Functional classification:
KEGG Orthology (KO) > Not Included in Pathway or Brite > Poorly characterized > Function unknown

This ortholog is uncharacterized protein.
KEGG ortholog K06991

Genes in model organisms:
Pseudomonas aeruginosa PAO1: PA0817
Synechocystis sp. PCC 6803: slr1440

Cross-references:
COG: COG3565
